Kinetic measurements of one enzymatic reaction
Helianthus tuberosus: trans-cinnamate 4-monooxygenase (EC 1.14.14.91), CYP73A1 (Q04468). Source: Design of fluorescent substrates and potent inhibitors of CYP73As, P450s that catalyze 4-hydroxylation of cinnamic acid in higher plants (PMID 9398253).
  - forward direction; tissue tuber

Reaction: Indole-3-carboxylic acid + CYP73A1 <-> Enzyme-inhibitor complex (SABIO-RK)